GAK: innate immunity interactions
Curated in InnateDB. Organism: Homo sapiens.

- APP interacts with GAK (physical association). protein array, PMID 21832049